F-actin-capping protein subunit beta
KEGG ortholog K10365
Symbol: CAPZB

[Pathways]
* Endocytosis (map04144)
* Motor proteins (map04814)
* Cytoskeleton in muscle cells (map04820)

[Functional classification]
* KEGG Orthology (KO) > Brite Hierarchies > Protein families: genetic information processing > Membrane trafficking
* KEGG Orthology (KO) > Brite Hierarchies > Protein families: signaling and cellular processes > Cytoskeleton proteins
* KEGG Orthology (KO) > Brite Hierarchies > Protein families: signaling and cellular processes > Exosome
* Membrane trafficking > Protein recycling > Others > WASH complex
* Cytoskeleton proteins > Eukaryotic cytoskeleton proteins > Actin filaments / Microfilaments > Actin-binding proteins > Capping proteins
* Exosome > Exosomal proteins > Exosomal proteins of haemopoietic cells  (B-cell, T-cell, DC-cell, reticulocyte, and mast cell)

[Genes in model organisms]
* Homo sapiens (human): CAPZB
* Mus musculus (house mouse): Capzb
* Drosophila melanogaster (fruit fly): cpb
* Caenorhabditis elegans (nematode): cap-2
* Saccharomyces cerevisiae (budding yeast): CAP2
* Arabidopsis thaliana (thale cress): CPB
* Rattus norvegicus (rat): Capzb
* Danio rerio (zebrafish): capzb
* Schizosaccharomyces pombe (fission yeast): acp2
* Oryza sativa japonica (Japanese rice): 4332978

[References]
* Amatruda JF and Cooper JA. Purification, characterization, and immunofluorescence localization of Saccharomyces cerevisiae capping protein. J Cell Biol 117:1067-76 (1992) PMID:1315784
